Relations of Homo sapiens SIRT2 in Comparative Toxicogenomics Database, through Pathway Commons
Pathway Commons computed the links between genes from records about chemicals. Many just mean that two genes share a chemical or a treatment in the cited papers.

SIRT2 controls expression of ICAM1 [PMID 29800573]; NFATC4 [PMID 34474091].
SIRT2 has its expression controlled by MIR1972-2 [PMID 30713602]; PPARA [PMID 19710929]; TP73.
SIRT2 has its state changed by ADIPOQ [PMID 19081562, 24771768]; AKR1C3 [PMID 19010312, 20036328, 24771768]; BMP15 [PMID 22366471, 24771768]; BMP2 [PMID 23313114, 24771768]; CGA [PMID 19501113, 20378682, 22451503, 24771768]; CGB3 [PMID 8263139, 18191855, 19368227, 20130263, 22429990, 22461451 and 2 more]; CGB5 [PMID 8263139, 18191855, 19368227, 20130263, 22429990, 22461451 and 2 more]; CGB8 [PMID 8263139, 18191855, 19368227, 20130263, 22429990, 22461451 and 2 more]; COMT [PMID 15288375, 24771768]; CYP19A1 [PMID 9435150, 16024248, 16030167, 16054388, 16569475, 21259292 and 4 more]; CYP1A1 [PMID 24771768, 31374317]; CYP2C19 [PMID 9714305, 24771768]; ESR1 [PMID 16061840, 24771768]; ESRRA [PMID 20351196, 24771768]; FGF8 [PMID 24771768]; FGF9 [PMID 22798350, 24771768]; FSHB [PMID 8263139, 17028438, 18535249, 19081562, 19501113, 22067323 and 12 more]; GDF9 [PMID 22366471, 24771768]; HSD17B1 [PMID 16054388, 18855374, 24771768]; HSD17B12 [PMID 16166196, 17280614, 17641292, 24771768]; HSD17B2 [PMID 16054388, 24771768]; HSD17B4 [PMID 16054388, 24771768]; HSD17B7 [PMID 16054388, 24771768]; IGF1 [PMID 17656051, 19081562, 21239528, 21315524, 22798350, 23152920 and 2 more]; IGF2 [PMID 24055520, 24771768].
SIRT2 has its state changed by LHB [PMID 8263139, 19394185, 23433069, 24771768]; NAMPT [PMID 23315983, 24771768]; PRL [PMID 2943108, 12650681, 24771768]; SULT1E1 [PMID 24771768]; TGFB1 [PMID 18635743, 24771768]; TNF [PMID 16030167, 24771768].
SIRT2 is affected by 17beta-estradiol [PMID 24771768, 32030086]; 2,2',4,4'-Tetrabromodiphenyl ether [PMID 31675489]; 2,4,6-tribromophenol [PMID 31675489]; 2,4-dibromophenyl 2,4,6-tribromophenyl ether [PMID 31675489]; 3,3',5,5'-tetrabromobisphenol A [PMID 31675489]; 6-chloro-2,3,4,9-tetrahydro-1H-carbazole-1-carboxamide [PMID 24998427, 26518726, 29545174]; Manganese [PMID 17175027]; N(alpha)-methyl-L-tryptophan [PMID 31054353]; NORCANTHARIDIN [PMID 34272796]; Niacin [PMID 22860104]; Nicotinic acid [PMID 22860104]; Resveratrol [PMID 21980390, 24771768]; aristolochic acid A [PMID 33212167]; benzo[a]pyrene diol epoxide I [PMID 19150397]; berberine [PMID 26712469]; bisphenol A [PMID 29027980, 31675489, 32030086]; caffeine [PMID 35688186]; cannabidiol [PMID 30713602]; cerium trichloride [PMID 28954213]; cisplatin [PMID 27392435]; clozapine [PMID 36482696]; coumarin [PMID 35688186]; decabromodiphenyl ether [PMID 31675489]; diisononyl phthalate [PMID 31423773]; ethanol [PMID 34474091].
SIRT2 is affected by ethyl methanesulfonate [PMID 23649840]; formaldehyde [PMID 23649840]; gold molecular entity [PMID 34973136]; hydrogen peroxide [PMID 18951874]; mancozeb [PMID 21251949]; maneb [PMID 21251949]; manganese(II) chloride [PMID 17175027]; methotrexate [PMID 17400583]; methyl methanesulfonate [PMID 23649840]; methylmercury chloride [PMID 17961207, 29581082]; metiram [PMID 21251949]; nicotinamide [PMID 17341628, 26712469]; paclitaxel [PMID 34272796]; phenobarbital [PMID 35881160]; pirinixic acid [PMID 19710929]; pterostilbene [PMID 34474091]; sirolimus [PMID 21245298]; sirtinol [PMID 16302818, 24998427]; theophylline [PMID 18951874]; urethane [PMID 28818685]; valproic acid [PMID 29154799].
SIRT2 is in a complex with IL6; NFATC4.